MNXR102721: Phosphatidylinositol-4,5-bisphosphate 5-phosphatase (C16:0, C18:2)

Reaction: 1-Phosphatidyl-1D-myo-inositol 4-phosphate (homo sapiens, C16:0, C18:2) + phosphate = Phosphatidylinositol 4,5-bisphosphate (homo sapiens, C16:0, C18:2) + H2O
Not balanced or not checked.
Compounds:
- 1-Phosphatidyl-1D-myo-inositol 4-phosphate (homo sapiens, C16:0, C18:2) (MNXM146435; biggM:pail4p_hs_16_0_18_2)
- phosphate (MNXM9; chebi:43474), HO4P, charge -2, SMILES [H]OP(=O)([O-])[O-]
- Phosphatidylinositol 4,5-bisphosphate (homo sapiens, C16:0, C18:2) (MNXM146603; biggM:pail45p_hs_16_0_18_2)
- H2O (WATER; mnx:WATER), H2O, charge 0, SMILES [H]O[H]

The same reaction in each source database:
- BiGG PI45P5P_16_0_18_2 (Phosphatidylinositol-4,5-bisphosphate 5-phosphatase (C16:0, C18:2)): Phosphate + 1-Phosphatidyl-1D-myo-inositol 4-phosphate (homo sapiens, C16:0, C18:2) = H2O H2O + Phosphatidylinositol 4,5-bisphosphate (homo sapiens, C16:0, C18:2)
